Inhibition, Aromatase leads to Increased, Male Biased Sex Ratio
Key event relationship 2350, AOP-Wiki
Upstream event: Inhibition, Aromatase
Downstream event: Increased, Male Biased Sex Ratio

Taxa (evidence): zebrafish (high), fathead minnow (moderate), Oreochromis niloticus (high)
Life stages: before or during gonadal sex differentiation (high)
Sex: Unspecific (high)

Part of:
- Aromatase inhibition leads to male-biased sex ratio via impacts on gonad differentiation (AOP 346)

Description:
Prior to sex determination, many vertebrates have a bipotential gonad that can develop into testis or ovary depending on genetic makeup (genetic sex determination), environmental conditions during development (environmental sex determination) or a combination of both (Trukhina et al. 2013).
A key variable influencing gonad differentiation is the production of sex steroids such as 17ß-estradiol (E2) and testosterone (T). In many vertebrates, including a variety of fish species, the "default" gonadal sex is male, with the presence of E2 (or perhaps the relative relationship between E2 and T production/levels) controlling the alternative path to development of ovaries (Angelopoulou et al. 2012).
Cytochrome P450 aromatase (CYP19a1a) is the enzyme responsible for the conversion of T to E2 in gonadal tissues of vertebrates (Miller 1988; Simpson et al. 1994). Consequently, inhibition of CYPa191a expression/activity during gonadal differentiation can lead to an increased occurrence of testis. This can subsequently result in a male-biased sex ratio in the population of interest.

Weight of evidence:
See below.

Biological plausibility:
This key event relationship is highly plausible. If inhibition of aromatase (E2 production) overlaps with the critical period of sex differentiation in a susceptible species there will be an increase in the number of organisms developing testes, which would produce a male-biased population.

Empirical evidence:
Studies with fish deficient in aromatase (knock-out experiments) as well as studies with known inhibitors of aromatase activity have shown increased occurrence of males.
- Several studies with zebrafish (Danio rerio) using the model aromatase inhibitor fadrozole administered via the diet during early development resulted in a predominant male population (Fenske et al. 2004; Uchida et al. 2004; Thresher et al. 2011).
- Other studies exposing early life-stage zebrafish via water to fadrozole also resulted in male-skewed populations (Luzio et al. 2015; Luzio et al. 2016; Luzio et al. 2016; Muth-Köhne et al. 2016).
- Dietary exposure of Nile tilapia (Oreochromis niloticus) to the aromatase inhibitor exemetane during early development resulted in 100% males in treated fish (Ruksana et al., 2010)
- In knockout studies of the aromatase gene using Nile tilapia and zebrafish, all cyp19a1a-deficient fish developed as males (Lau et al. 2016; Yin et al. 2017; Zhang et al. 2017)
- Exposure of zebrafish to the aromatase inhibitor clotrimazole induced male-skewed sex ratios (Brown et al. 2015)
- Exposure of fathead minnows (Pimephales promelas) and zebrafish (Danio rerio) to the aromatase inhibitor prochloraz skewed sex-ratios to males in a dose-dependent manner (Thorpe et al. 2011; Holbech et al. 2012).

Uncertainties and inconsistencies:
Due to substantial taxonomic variation in the role that steroid signaling plays in gonadal differentiation, the range of species that this key event relationship applies to is uncertain

Known modulating factors:
There are almost certainly many factors that could modulate this KER, but a systematic description of these is not currently possible.

Quantitative understanding:
There are too few data to develop a quatitative understanding of the linkage between aromatase inhibition and increased relative number of males in populations.

Response-response relationship:
Not applicable.

Time scale:
The timeframe for differentiation of the bipotential gonad to testis and, consequently, to a male phenotype is species-dependent occurring, for example, over the course of days to weeks in most fishes. However, this period of time could be substantially longer in long-lived species.

Taxonomic applicability:
Life Stage
The life stage applicable to this KER is developing embryos and juveniles during the gonadal differentiation. This KER is not applicable to sexually differentiated adults.
Sex
Because this KER occurs during differentiation, the relationship is relevant to animals with an undetermined (non-specific) sex.
Taxonomic Applicability
Sequencing studies with mammalian, amphibian, reptile, bird, and fish species have shown that aromatase is well conserved among all vertebrates (Wilson et al. 2005; LaLone et al. 2018).
However, it is difficult to predict the biological domain of applicability of this KER based on phylogenetic characteristics. There is considerable within class variability, for example, among both fish and reptile species as to the role of aromatase expression and estrogen signaling in determining gonadal sex (Angelopoulou et al. 2012; Sarre et al. 2004). Thus susceptibility and relative sensitivities may vary considerably among species.

References:
Angelopoulou, R., Lavranos, G., & Manolakou, P. (2012). Sex determination strategies in 2012: towards a common regulatory model?. Reproductive biology and endocrinology : RB&E, 10, 13. https://doi.org/10.1186/1477-7827-10-13
Brown, A. R., Bickley, L. K., Le Page, G., Hosken, D. J., Paull, G. C., Hamilton, P. B., Owen, S. F., Robinson, J., Sharpe, A. D., & Tyler, C. R. (2011). Are toxicological responses in laboratory (inbred) zebrafish representative of those in outbred (wild) populations? - A case study with an endocrine disrupting chemical. Environmental science & technology, 45(9), 4166–4172. https://doi.org/10.1021/es200122r
Brown, A. R., Owen, S. F., Peters, J., Zhang, Y., Soffker, M., Paull, G. C., Hosken, D. J., Wahab, M. A., & Tyler, C. R. (2015). Climate change and pollution speed declines in zebrafish populations. Proceedings of the National Academy of Sciences of the United States of America, 112(11), E1237–E1246. https://doi.org/10.1073/pnas.1416269112
Fenske, M. & Segner, H. (2004). Aromatase modulation alters gonadal differentiation in developing zebrafish (Danio rerio). Aquatic toxicology (Amsterdam, Netherlands). 67. 105-26. DOI 10.1016/j.aquatox.2003.10.008.
Holbech, H., Kinnberg, K. L., Brande-Lavridsen, N., Bjerregaard, P., Petersen, G. I., Norrgren, L., Örn, S., Braunbeck, T., Baumann, L., Bomke, C., Dorgerloh, M., Bruns, E., Ruehl-Fehlert, C., Green, J. W., Springer, T. A., & Gourmelon, A. (2012). Comparison of zebrafish (Danio rerio) and fathead minnow (Pimephales promelas) as test species in the Fish Sexual Development Test (FSDT). Comparative Biochemistry and Physiology - C Toxicology and Pharmacology, 155(2), 407–415. https://doi.org/10.1016/j.cbpc.2011.11.002
LaLone, C.A., D.L. Villeneuve, J.A. Doering, B.R. Blackwell, T.R. Transue, C.W. Simmons, J. Swintek, S.J. Degitz, A.J. Williams and G.T. Ankley. 2018. Evidence for cross-species extrapolation of mammalian-based high-throughput screening assay results. Environ. Sci. Technol. 52, 13960-13971.
Lau, E. S., Zhang, Z., Qin, M., & Ge, W. (2016). Knockout of Zebrafish Ovarian Aromatase Gene (cyp19a1a) by TALEN and CRISPR/Cas9 Leads to All-male Offspring Due to Failed Ovarian Differentiation. Scientific reports, 6, 37357. https://doi.org/10.1038/srep37357
Luzio, A., Matos, M., Santos, D., Fontaínhas-Fernandes, A. A., Monteiro, S. M., & Coimbra, A. M. (2016). Disruption of apoptosis pathways involved in zebrafish gonad differentiation by 17α-ethinylestradiol and fadrozole exposures. Aquatic toxicology (Amsterdam, Netherlands), 177, 269–284. https://doi.org/10.1016/j.aquatox.2016.05.029
Luzio, A., Monteiro, S. M., Rocha, E., Fontaínhas-Fernandes, A. A., & Coimbra, A. M. (2016). Development and recovery of histopathological alterations in the gonads of zebrafish (Danio rerio) after single and combined exposure to endocrine disruptors (17α-ethinylestradiol and fadrozole). Aquatic toxicology (Amsterdam, Netherlands), 175, 90–105. https://doi.org/10.1016/j.aquatox.2016.03.014
Luzio, A.,Monteiro, S., Garcia Santos, S., Rocha, E., Fontainhas-Fernandes, A.,& Coimbra, A. (2015). Zebrafish sex differentiation and gonad development after exposure to 17α-ethinylestradiol, fadrozole and their binary mixture: A stereological study. Aquatic Toxicology. 166. 83-95. DOI 10.1016/j.aquatox.2015.07.015.
Miller W. L. (1988). Molecular biology of steroid hormone synthesis. Endocrine reviews, 9(3), 295–318. https://doi.org/10.1210/edrv-9-3-295
Muth-Köhne, E., Westphal-Settele, K., Brückner, J., Konradi, S., Schiller, V., Schäfers, C., Teigeler, M., & Fenske, M. (2016). Linking the response of endocrine regulated genes to adverse effects on sex differentiation improves comprehension of aromatase inhibition in a Fish Sexual Development Test. Aquatic toxicology (Amsterdam, Netherlands), 176, 116–127. https://doi.org/10.1016/j.aquatox.2016.04.018
Payne, A. H., & Hales, D. B. (2004). Overview of steroidogenic enzymes in the pathway from cholesterol to active steroid hormones. Endocrine reviews, 25(6), 947–970. https://doi.org/10.1210/er.2003-0030
Ruksana, S., Pandit, N. P., & Nakamura, M. (2010). Efficacy of exemestane, a new generation of aromatase inhibitor, on sex differentiation in a gonochoristic fish. Comparative biochemistry and physiology. Toxicology & pharmacology : CBP, 152(1), 69–74. https://doi.org/10.1016/j.cbpc.2010.02.014
Sarre, S. D., Georges, A., & Quinn, A. (2004). The ends of a continuum: genetic and temperature-dependent sex determination in reptiles. BioEssays : news and reviews in molecular, cellular and developmental biology, 26(6), 639–645. https://doi.org/10.1002/bies.20050
Simpson, E. R., Mahendroo, M. S., Means, G. D., Kilgore, M. W., Hinshelwood, M. M., Graham-Lorence, S., Amarneh, B., Ito, Y., Fisher, C. R., & Michael, M. D. (1994). Aromatase cytochrome P450, the enzyme responsible for estrogen biosynthesis. Endocrine reviews, 15(3), 342–355. https://doi.org/10.1210/edrv-15-3-342
Thorpe, K. L., Marca Pereira, M. L., Schiffer, H., Burkhardt-Holm, P., Weber, K., & Wheeler, J. R. (2011). Mode of sexual differentiation and its influence on the relative sensitivity of the fathead minnow and zebrafish in the fish sexual development test. Aquatic Toxicology, 105(3–4), 412–420. https://doi.org/10.1016/j.aquatox.2011.07.012
Thresher, R., Gurney, R., & Canning, M. (2011). Effects of lifetime chemical inhibition of aromatase on the sexual differentiation, sperm characteristics and fertility of medaka (Oryzias latipes) and zebrafish (Danio rerio). Aquatic toxicology (Amsterdam, Netherlands), 105(3-4), 355–360. https://doi.org/10.1016/j.aquatox.2011.07.008
Trukhina, A. V., Lukina, N. A., Wackerow-Kouzova, N. D., & Smirnov, A. F. (2013). The variety of vertebrate mechanisms of sex determination. BioMed research international, 2013, 587460. https://doi.org/10.1155/2013/587460
Uchida, D., Yamashita, M., Kitano, T., & Iguchi, T. (2004). An aromatase inhibitor or high water temperature induce oocyte apoptosis and depletion of P450 aromatase activity in the gonads of genetic female zebrafish during sex-reversal. Comparative biochemistry and physiology. Part A, Molecular & integrative physiology, 137(1), 11–20. https://doi.org/10.1016/s1095-6433(03)00178-8
Wilson, J. Y., McArthur, A. G., & Stegeman, J. J. (2005). Characterization of a cetacean aromatase (CYP19) and the phylogeny and functional conservation of vertebrate aromatase. General and comparative endocrinology, 140(1), 74–83. https://doi.org/10.1016/j.ygcen.2004.10.004
Yin, Y., Tang, H., Liu, Y., Chen, Y., Li, G., Liu, X., & Lin, H. (2017). Targeted Disruption of Aromatase Reveals Dual Functions of cyp19a1a During Sex Differentiation in Zebrafish. Endocrinology, 158(9), 3030–3041. https://doi.org/10.1210/en.2016-1865
Zhang, Xianbo & Li, Mengru & Ma, He & Liu, Xingyong & Shi, Hongjuan & Li, Minghui & Wang, Deshou. (2017). Mutation of foxl2 or cyp19a1a Results in Female to Male Sex Reversal in XX Nile Tilapia. Endocrinology. 158. 10.1210/en.2017-00127.